Candidate Homo sapiens genes, from OCR of the figure and alias matching: SHH, SMO, SUFU, MYCN, GLI1, GLI3, GLI2
Candidate Mus musculus genes, from OCR of the figure and alias matching: Shh, Smo, Sufu, Mycn, Gli1, Gli3, Gli2

Caption: In the absence of Shh, the negative regulator patched 1 (PTC1), localized at the plasma membrane, inhibits signaling through the activating mediator smoothened (SMO). In the presence of Shh ligand, Shh binds to PTC and derepresses its negative regulation on SMO, activating signaling by inducing the expression of transcription factors including MycN and GLI in the nucleus. The Shh pathway can be negatively regulated by suppressor of fused (SUFU) in the cytosol.
Paper: Mouse models of medulloblastoma. Xiaochong Wu, et al. Chin J Cancer. 2011 Jul;30(7):442-449. PMC4013419, F1
Pathway figure: Major components of Sonic hedgehog (Shh) signaling pathway
